Curated chemical-gene interactions, Comparative Toxicogenomics Database
Organism: Homo sapiens

Effects on cell and tissue processes:
- the compound results in decreased cellular metabolic process, in Prostate, Cell Line, Tumor (PMID 32001316)
- the compound results in decreased cellular metabolic process, in Prostate, Cell Line (PMID 32001316)

Compound: castasterone (MeSH C083545)
